Hyaluronate (cpd11691) in ModelSEED biochemistry

formula C14H22NO12, charge -1, mass 397.0; SMILES CC(=O)N[C@H]1[C@H](O[C@H]2[C@H](O)[C@@H](O)[C@H](O)O[C@@H]2C(=O)[O-])O[C@H](CO)[C@@H](O)[C@@H]1O; InChIKey LJKKEBYAXYCTNF-GIXQJHCPSA-M

Synonyms: Hyaluronic acid; [beta-N-Acetyl-D-glucosaminyl(1,4)beta-D-glucuronosyl(1,3)]n; [beta-N-acetyl-D-glucosaminyl(1->4)beta-D-glucuronate; [beta-N-acetyl-D-glucosaminyl(1->4)beta-D-glucuronosyl(1->3)](n); hyaluronic acid

KEGG C00518, G10505; MetaCyc HYALURONATE

Formed in:
- H2O + UDP-N-acetylglucosamine + UDPglucuronate => 2 UDP + 2 H+ + Hyaluronate (rxn15538, EC 2.4.1.212)
- H2O + Hyaluronan <=> Hyaluronate (rxn17957, EC 3.2.1.35)
- Hyaluronate [outside] <=> Hyaluronate [inside] (rxn38518)
- H2O + Hyaluronan <=> 2 Hyaluronate (rxn47239)
Consumed in:
- Hyaluronate => H2O + 3-(4-Deoxy-beta-D-gluc-4-enuronosyl)-N-acetyl-D-glucosamine (rxn06170, EC 4.2.2.1)
- UDP [inside] + Hyaluronate [inside] => UDP-N-acetylglucosamine [inside] + UDPglucuronate [outside] (rxn06899, EC 2.4.1.212)
- Hyaluronate <=> (4dGlc)1(GlcNAc)1 (rxn39669)